MNXR180258: rxn963_r

Reaction: 6-deoxotyphasterol (MNXM732428) = 3-epi-6-deoxocathasterone (MNXM732999) + H2O (WATER)
Not balanced or not checked.
Compounds:
- 6-deoxotyphasterol (MNXM732428; chebi:20717), C28H50O3, charge 0, SMILES CC(C)[C@H](C)[C@@H](O)[C@H](O)[C@@H](C)[C@H]1CC[C@H]2[C@@H]3CC[C@H]4C[C@H](O)CC[C@]4(C)[C@H]3CC[C@]12C
- 3-epi-6-deoxocathasterone (MNXM732999; chebi:59410), C28H50O2, charge 0, SMILES CC(C)[C@H](C)C[C@H](O)[C@@H](C)[C@H]1CC[C@H]2[C@@H]3CC[C@H]4C[C@H](O)CC[C@]4(C)[C@H]3CC[C@]12C
- H2O (WATER; mnx:WATER), H2O, charge 0, SMILES [H]O[H]
EC numbers: 1.14.-.-

The same reaction in each source database:
- ModelSEED rxn33025 (rxn963_r): H2O + 3-epi-6-Deoxocathasterone = 2 H+ + 6-Deoxotyphasterol
- ModelSEED rxn33027 (rxn963_g): H2O + 3-epi-6-Deoxocathasterone = 2 H+ + 6-Deoxotyphasterol
- ModelSEED rxn33028 (rxn963_c): H2O + 3-epi-6-Deoxocathasterone = 2 H+ + 6-Deoxotyphasterol
